An enzyme

Reaction:
- N6,N6,N6-trimethyl-L-lysine + 2-oxoglutarate + O2 = (3S)-3-hydroxy-N6,N6,N6-trimethyl-L-lysine + succinate + CO2

Reactions in KEGG:
- N6,N6,N6-Trimethyl-L-lysine + 2-Oxoglutarate + Oxygen <=> (3S)-3-Hydroxy-N6,N6,N6-trimethyl-L-lysine + Succinate + CO2 (R03451)

Substrates:
- N6,N6,N6-trimethyl-L-lysine; 2-oxoglutarate; O2

Products:
- (3S)-3-hydroxy-N6,N6,N6-trimethyl-L-lysine; succinate; CO2

Pathways:
- Lysine degradation (map00310)
- Metabolic pathways (map01100)

This enzyme is trimethyllysine dioxygenase.
EC 1.14.11.8
Class: Oxidoreductases > Acting on paired donors, with incorporation or reduction of molecular oxygen > With 2-oxoglutarate as one donor, and incorporation of one atom of oxygen into each donor
Systematic name: N6,N6,N6-trimethyl-L-lysine,2-oxoglutarate:oxygen oxidoreductase (3-hydroxylating)
Also called: trimethyllysine alpha-ketoglutarate dioxygenase; TML-alpha-ketoglutarate dioxygenase; TML hydroxylase; 6-N,6-N,6-N-trimethyl-L-lysine,2-oxoglutarate:oxygen oxidoreductase (3-hydroxylating)

Comment:
- Requires Fe2+ and ascorbate.

Orthologs:
- trimethyllysine dioxygenase (TMLHE, K00474): human TMLHE

History:
- EC 1.14.11.8 created 1983

References:
- Hulse JD et al. Carnitine biosynthesis. beta-Hydroxylation of trimethyllysine by an alpha-ketoglutarate-dependent mitochondrial dioxygenase. J Biol Chem 253:1654-9 (1978) PMID:627563
- Al Temimi AH et al. Substrate scope for trimethyllysine hydroxylase catalysis. Chem Commun (Camb) 52:12849-12852 (2016) PMID:27730239
- Lesniak RK et al. Human carnitine biosynthesis proceeds via (2S,3S)-3-hydroxy-N(epsilon)-trimethyllysine. Chem Commun (Camb) 53:440-442 (2016) PMID:27965989
- Reddy YV et al. Evidence That Trimethyllysine Hydroxylase Catalyzes the Formation of (2S,3S)-3-Hydroxy-N(epsilon)-trimethyllysine. Org Lett 19:400-403 (2017) PMID:28045275
